Kinase: Camkk1 (calcium/calmodulin-dependent protein kinase kinase 1)
Organism: Rattus norvegicus
Source: PhosphoSitePlus kinase-substrate dataset
Notation: residue and position, then seven residues on each side, with modifiable residues in lower case

Substrates (5):
- Camk1 (calcium/calmodulin-dependent protein kinase I): T177 DPGSVLStACGTPGY in Pkinase (in vitro)
- Camk4 (calcium/calmodulin-dependent protein kinase IV): T196 EHQVLMktVCGtPGY in Pkinase (in vitro); T200 LMktVCGtPGYCAPE in Pkinase (in vitro)
- Camkk1 (calcium/calmodulin-dependent protein kinase kinase 1): S24 VERVAAIsVAHLEEA (in vitro)
- Pacsin1 (protein kinase C and casein kinase substrate in neurons 1): T355 DRGQAYAtEWsDDEs (in vivo and in vitro, human kinase)
- Prkaa1 (protein kinase AMP-activated catalytic subunit alpha 1): T183 SDGEFLRtsCGSPNY in Pkinase (in vitro)
